Betaine biosynthesis via choline pathway in Brucella ovis (strain ATCC 25840 / 63/290 / NCTC 10512)

Class: Amine and polyamine biosynthesis

Sub-pathway: betaine aldehyde from choline (cytochrome c reductase route)
Step 1 of 1: Oxygen-dependent choline dehydrogenase, gene betA (BOV_0554), UniProt A5VPA6, EC 1.1.99.1, 1.2.1.8
  choline + A = betaine aldehyde + AH2 [RHEA:17433]
  betaine aldehyde + NAD(+) + H2O = glycine betaine + NADH + 2 H(+) [RHEA:15305]
  Cofactors: FAD
  Function: Involved in the biosynthesis of the osmoprotectant glycine betaine. Catalyzes the oxidation of choline to betaine aldehyde and betaine aldehyde to glycine betaine at the same rate.
  Evidence for the pathway: by sequence model

Sub-pathway: betaine from betaine aldehyde
Step 1 of 1: Betaine aldehyde dehydrogenase, gene betB (BOV_0553), UniProt A5VPA5, EC 1.2.1.8
  betaine aldehyde + NAD(+) + H2O => glycine betaine + NADH + 2 H(+) [RHEA:15305]
  Cofactors: K(+)
  Function: Involved in the biosynthesis of the osmoprotectant glycine betaine. Catalyzes the irreversible oxidation of betaine aldehyde to the corresponding acid.
  Evidence for the pathway: by sequence model
